Rorb (MGI:MGI:1343464)
Organism: Mus musculus
Type: Gene Ontology causal activity model

Annotated activities:
- Rorb acts causally upstream of or within retinal rod cell differentiation [mutant phenotype: PMID 25296752]
- Rorb has protein binding; input Nrip2 [physical interaction: PMID 10860982]